Relations of Homo sapiens RPS2P28 in Comparative Toxicogenomics Database, through Pathway Commons
Gene-to-gene relations here were derived automatically, often by joining two papers through a shared chemical. They need not mean that one gene acts on the other.

RPS2P28 has its expression controlled by INS [PMID 28628672].
RPS2P28 is affected by 3-isobutyl-1-methyl-7H-xanthine [PMID 28628672]; bisphenol A [PMID 28628672]; chloropicrin [PMID 26352163]; dexamethasone [PMID 28628672]; indometacin [PMID 28628672]; temozolomide [PMID 31758290].